1-acyl-sn-glycerol 3-phosphate(2-)
Type: small molecule
Organism: Homo sapiens
Identifier: CHEBI:57970

Curated causal relations that act on it:
1. AGPAT3 (1-acyl-sn-glycerol-3-phosphate acyltransferase gamma) down-regulates the quantity of 1-acyl-sn-glycerol 3-phosphate(2-) (small molecule) by chemical modification.
  Evidence (PMID 21173190; Homo sapiens): The enzyme 1-acylglycerol-3-phosphate-O-acyltransferase (AGPAT) converts lysophosphatidic acid (LPA) to phosphatidic acid (PA).
2. AGPAT4 (1-acyl-sn-glycerol-3-phosphate acyltransferase delta) down-regulates the quantity of 1-acyl-sn-glycerol 3-phosphate(2-) (small molecule) by chemical modification.
  Evidence (PMID 21173190; Homo sapiens): The enzyme 1-acylglycerol-3-phosphate-O-acyltransferase (AGPAT) converts lysophosphatidic acid (LPA) to phosphatidic acid (PA).
3. AGPAT5 (1-acyl-sn-glycerol-3-phosphate acyltransferase epsilon) down-regulates the quantity of 1-acyl-sn-glycerol 3-phosphate(2-) (small molecule) by chemical modification.
  Evidence (PMID 21173190; Homo sapiens): The enzyme 1-acylglycerol-3-phosphate-O-acyltransferase (AGPAT) converts lysophosphatidic acid (LPA) to phosphatidic acid (PA).